iEKO11_1354: Alternate Carbon source
Organism: Escherichia coli KO11FL
4 reactions and 6 genes.

reaction | equation | compartment | EC | gene rule | PMID
ACGAL6PISO: D Galactosamine 6 phosphate isomerase | N Acetyl D galactosamine 6 phosphate + H2O -> D Galactosamine 6 phosphate + Ammonium | cytosol | - | EKO11_0576 | -
GALAM6PISO: N Acetyl D Galactosamine 6 phosphate isomerase | D Galactosamine 6 phosphate + H2O -> Ammonium + D-Tagatose 6-phosphate | cytosol | 5.3.1.- | EKO11_0576 | -
RAFHpp: Raffinose hydrolase | H2O + Raffinose -> D-Fructose + Melibiose | periplasm | 3.2.1.26 | EKO11_1355 | -
GALAMPTSpp: D Galactosamine transport via PEPPyr  periplasm | D Galactosamine [periplasm] + Phosphoenolpyruvate [cytosol] -> D Galactosamine 6 phosphate [cytosol] + Pyruvate [cytosol] | several | - | EKO11_0583 and EKO11_0579 and EKO11_0578 and EKO11_0577 | -